Ortholog: Herelleviridae DNA primase/helicase
KEGG ortholog K26877
